Automatic matches of the figure's words to Homo sapiens gene names (unchecked): ATF6, ATF4, BCL2, BAX

Caption: Involvement of ER stress signaling pathways in CP-induced cardiotoxicity and the regulatory role of statins via modulation of ER-Chaperone GRP78 and Calpain-1 Pathways.CP activation of ER stress initiates the unfolded protein response (UPR) by triggering the master chaperone protein ER-resident, 78 kDa glucose-regulated protein (GRP78). GRP78 interacts preferentially with hydrophobic patches on misfolded ER-resident proteins, releasing the UPR 's three signaling pathways. In addition, CP-induced ER stress activates Ca+2–dependent-calpain-1 pathway which further induces caspase-12 and activated caspase-3 (ACASP3) apoptotic mechanism. Statins disrupt ER stress-mediated apoptotic cell death through regulation of GRP78, calpain-1 and ACASP3 in CP-induced cardiotoxicity.
Paper: Rosuvastatin and simvastatin attenuate cisplatin-induced cardiotoxicity via disruption of endoplasmic reticulum stress-mediated apoptotic death in rats: targeting ER-Chaperone GRP78 and Calpain-1 pathways. Dalia O. Saleh, et al. Toxicol Rep. 2020;7:1178-1186. PMC7501485, F7
Pathway figure: Rosuvastatin and simvastatin attenuate cisplatin-induced cardiotoxicity via disruption of endoplasmic reticulum stress-mediated apoptotic death in rats: targeting ER-Chaperone GRP78 and Calpain-1 pathways
